yclHI
Bacillus subtilis 168, DBTBS 4.1

Genes
Genes Synonyms Direction Genome position Function COG ID
yclH
- 424208..424888 COG1136V
yclI
- 424904..426364 COG0577V

Operon evidence: Co-regulated by YclJ, Genome analysis
Reference: Ogura M, et al. (2008)

Promoters

Binding factor Regulation Location Absolute position Binding seq.(cis-element) Experimental evidence
YclJ Positive -90:+1 426429..426518 TTTTGCGTTTCACAATTGTTAGTTTTTATTTCATCAACTAGAAATAGATTGTTCATATTTTTTTCATACCTTTGGACTACTATTAATTTA Ogura M, et al. (2010): OV GS FT
SigA Promoter -50:+10 426420..426479 AGAAATAGATTGTTCATATTTTTTTCATACCTTTGGACTACTATTAATTTATCAGCAAGG Ogura M, et al. (2010): PE

Terminator

Terminator sequence Absolute position Position from stop codon Free energy [kcal/mol] Downstream of
TATATAGAAGTGAACATAAAAAGAGCGGCGGCCGCATCCCCCCGCTCTTTTTATCATTTTTT
                      >>>>>>>>>        <<<<<<<<
424110..424134
74..98
-12.8
yclH
